4beta-carboxy-4alpha-methyl-5alpha-cholesta-8,24-dien-3beta-ol (cpd38437) in ModelSEED biochemistry

formula C29H45O3, charge -1; SMILES CC(C)=CCC[C@@H](C)[C@H]1CC[C@H]2C3=C(CC[C@]12C)[C@@]1(C)CC[C@H](O)[C@](C)(C(=O)[O-])[C@@H]1CC3; InChIKey MYWAIWDQTCHPTH-USCJBPCASA-M

Synonyms: 3beta-hydroxy-4alpha-methyl-5alpha-cholesta-8,24-diene-4beta-carboxylate; 4alpha-methylzymosterol-4beta-carboxylate; 4beta-carboxy-4alpha-methyl-5alpha-cholesta-8,24-dien-3beta-ol(1-)

MetaCyc CPD-21730; ChEBI 143574

Formed in:
- 3 NADH + 3 O2 + 2 H+ + 14-Demethyllanosterol => 4 H2O + 3 NAD + 4beta-carboxy-4alpha-methyl-5alpha-cholesta-8,24-dien-3beta-ol (rxn54791)
- NADH + O2 + 4beta-formylmethyl-4alpha-methyl-5alpha-cholesta-8,24-dien-3beta-ol => H2O + NAD + 4beta-carboxy-4alpha-methyl-5alpha-cholesta-8,24-dien-3beta-ol (rxn54794)
Consumed in:
- NAD + 4beta-carboxy-4alpha-methyl-5alpha-cholesta-8,24-dien-3beta-ol <=> NADH + CO2 + 3-Keto-4-methylzymosterol (rxn54797)
- NADP + 4beta-carboxy-4alpha-methyl-5alpha-cholesta-8,24-dien-3beta-ol <=> NADPH + CO2 + 3-Keto-4-methylzymosterol (rxn54798)
- NAD-P-OR-NOP + 4beta-carboxy-4alpha-methyl-5alpha-cholesta-8,24-dien-3beta-ol <=> CO2 + 3-Keto-4-methylzymosterol + NADH-P-OR-NOP (rxn59507)